Possible Homo sapiens genes, matched automatically to the figure's text: SOS1, GRB2, CBL, NF1, ASXL1

Caption: Schematic diagram of the Ras signaling pathway which is disrupted in juvenile myelomonocytic leukemia (JMML). Inherited susceptibility to JMML genes are depicted in light blue. Genes with somatic mutation in JMML are depicted in pink. The impact of Ras signaling on ASXL1 function is not clear. RTK, receptor tyrosine kinase. Modified with permission from Curr Opin Genet Dev.
Paper: Unifying Cancer Genetics. Sharon Plon. Genet Med. ;13(3):203-204. PMC3412587, Fig. 1
Pathway figure: Ras signaling pathway which is disrupted in juvenile myelomonocytic leukemia (JMML)
